Covid-19: The Rollercoaster of Fibrin(Ogen), D-Dimer, Von Willebrand Factor, P-Selectin and Their Interactions with Endothelial Cells, Platelets and Erythrocytes
Covid-19: The Rollercoaster of Fibrin(Ogen), D-Dimer, Von Willebrand Factor, P-Selectin and Their Interactions with Endothelial Cells, Platelets and Erythrocytes. Corlia Grobler, et al. Int J Mol Sci. 2020 Jul;21(14):5168. PMC7403995, F7

The signalling pathway of von Willebrand factor (VWF) in platelets via the GPIb-IX-V complex (with GPIbα) leading to integrin αIIbβ3 activation and the important role of the FcRγ-chain and FcγRIIa immunoreceptor tyrosine-based activation motif (ITAM) pathway: Adapted from [,]. Abbreviations: ADP, adenosine triphosphate; Btk, Bruton tyrosine kinase; CalDAG-GEFI, Ca2+-dependent guanine nucleotide exchange factor; DAG, diacylglycerol; IP3, inositol triphosphate; LAT, linker of activated T-cells; MAPK, mitogen-activated protein kinase; NO, nitric oxide; NOS, nitric oxide synthase; PI3K, phosphoinositide 3; PLC-γ2, phospholipase C-γ2, PKC, protein kinase C; PKG, protein kinase G; Rac 1, Ras-related C3 botulinum toxin substrate 1; Rap1, Ras-related protein 1; RIAM, Rap1-GTP-interacting adaptor molecule; SFK, Src family kinases; SLP-76, SH2 domain-containing leukocyte phosphorylation of 76 kDa; SYK, spleen tyrosine kinase; sGC, soluble guanine cyclase; TXA2, thromboxane A2; VWF, von Willebrand factor. Figure created using Biorender (https://biorender.com/).

Text mining of the figure suggests these Homo sapiens genes: VWF, LAT, BTK, PLCG2, LYN, FYN, RAC1, PI3, SYK
Text mining of the figure suggests these Mus musculus genes: Vwf, Lat, Btk, Plcg2, Lyn, Fyn, Rac1, Syk
